TRIM25-mediated regulation of NRF2 signaling through activation by FOXO4 (Human)
GO-CAM causal activity model. Organism: Homo sapiens.

Activities in causal order:
1. DNA-binding transcription factor activity, enabled by FOXO4 [direct assay: PMID 10783894]
   input: TRIM25 [PMID 31953436]
   occurs in: nucleus [PMID 16272144]
   part of: response to oxidative stress [PMID 36075446]
   indirectly positively regulates (+) step 2 (TRIM25 ubiquitin protein ligase activity) [direct assay: PMID 10783894]
2. ubiquitin protein ligase activity, enabled by TRIM25 [direct assay: PMID 31953436]
   input: KEAP1 [PMID 31953436]
   occurs in: cytoplasmic stress granule [PMID 23950712]
   part of: protein K48-linked ubiquitination (part of response to oxidative stress) [PMID 36075446]
   directly negatively regulates (-) step 4 (KEAP1 ubiquitin-like ligase-substrate adaptor activity) [direct assay: PMID 31953436]
3. ubiquitin ligase complex scaffold activity, enabled by CUL3 [direct assay: PMID 15601839]
   occurs in: cytoplasm [PMID 28395323]
   part of: proteasome-mediated ubiquitin-dependent protein catabolic process (part of cellular response to oxidative stress) [PMID 15601839]
   directly positively regulates (+) step 4 (KEAP1 ubiquitin-like ligase-substrate adaptor activity) [direct assay: PMID 15601839]
4. ubiquitin-like ligase-substrate adaptor activity, enabled by KEAP1 [direct assay: PMID 15572695]
   input: NFE2L2 [PMID 14585973]
   occurs in: cytoplasm [PMID 15601839]
   part of: proteasome-mediated ubiquitin-dependent protein catabolic process (part of cellular response to oxidative stress) [PMID 15601839]
   directly positively regulates (+) step 5 (RBX1 ubiquitin protein ligase activity) [direct assay: PMID 15572695]
5. ubiquitin protein ligase activity, enabled by RBX1 [direct assay: PMID 15601839]
   input: NFE2L2 [PMID 15601839]
   occurs in: cytoplasm [PMID 34065512]
   part of: proteasome-mediated ubiquitin-dependent protein catabolic process (part of cellular response to oxidative stress) [PMID 15601839]
   directly negatively regulates (-) step 6 (NFE2L2 DNA-binding transcription factor activity) [direct assay: PMID 15601839]
6. DNA-binding transcription factor activity, enabled by NFE2L2 [direct assay: PMID 20452972]
   occurs in: nucleus [PMID 15601839]
   part of: cellular response to oxidative stress [PMID 36075446]

Gene products: CUL3, FOXO4, KEAP1, NFE2L2, RBX1, TRIM25